Equation: tRNA(Ser) + L-serine + ATP = L-seryl-tRNA(Ser) + AMP + diphosphate + H(+)
Left side:
- tRNA(Ser): GENERIC:9669; reactive part AMP 3'-end residue (CHEBI:78442)
- L-serine [L-serine zwitterion]: CHEBI:33384; formula C3H7NO3, charge 0; SMILES [NH3+][C@@H](CO)C(=O)[O-]
- ATP [ATP(4−)]: CHEBI:30616; formula C10H12N5O13P3, charge -4; SMILES Nc1ncnc2c1ncn2[C@@H]1O[C@H](COP(=O)([O-])OP(=O)([O-])OP(=O)([O-])[O-])[C@@H](O)[C@H]1O
Right side:
- L-seryl-tRNA(Ser): GENERIC:9703; reactive part 3'-(L-seryl)adenylyl group (CHEBI:78533)
- AMP [adenosine 5'-monophosphate(2−)]: CHEBI:456215; formula C10H12N5O7P, charge -2; SMILES Nc1ncnc2c1ncn2[C@@H]1O[C@H](COP(=O)([O-])[O-])[C@@H](O)[C@H]1O
- diphosphate [diphosphate(3−)]: CHEBI:33019; formula HO7P2, charge -3; SMILES O=P([O-])([O-])OP(=O)([O-])O
- H(+) [hydron]: CHEBI:15378; formula H, charge 1; SMILES [H+]
Reaction SMILES (left to right): *P(=O)([O-])OC[C@H]1O[C@@H](N2C=NC3=C(N)N=CN=C32)[C@H](O)[C@@H]1O.[NH3+][C@@H](CO)C(=O)[O-].NC1=NC=NC2=C1N=CN2[C@@H]1O[C@H](COP(=O)([O-])OP(=O)([O-])OP(=O)([O-])[O-])[C@@H](O)[C@H]1O>>*P(=O)([O-])OC[C@H]1O[C@@H](N2C=NC3=C2N=CN=C3N)[C@H](O)[C@@H]1OC(=O)[C@@H](N)CO.NC1=NC=NC2=C1N=CN2[C@@H]1O[C@H](COP(=O)([O-])[O-])[C@@H](O)[C@H]1O.O=P([O-])([O-])OP(=O)([O-])O.[H+]
Status: approved, chemically balanced.

Enzymes curated in Swiss-Prot (820 proteins, 809 organisms):
- Bos taurus (Bovine): SARS1 (Q9GMB8; by similarity); SARS2 (Q9N0F3; experimental; PMID:10764807)
- Danio rerio (Zebrafish) (Brachydanio rerio): sars1 (Q6DRC0; experimental; PMID:19423848)
- Homo sapiens (Human): SARS1 (P49591; experimental; PMID:22353712, PMID:24095058, PMID:26433229, PMID:28236339, PMID:9431993, PMID:34570399, PMID:36041817); SARS2 (Q9NP81; by similarity)
- Saccharomyces cerevisiae (strain ATCC 204508 / S288c) (Baker's yeast): SES1 (P07284; physiological direction left-to-right; experimental; PMID:3031581); DIA4 (P38705; by similarity)
- Acaryochloris marina (strain MBIC 11017): serS (B0BYR8; by sequence model)
- Acetivibrio thermocellus (strain ATCC 27405 / DSM 1237 / JCM 9322 / NBRC 103400 / NCIMB 10682 / NRRL B-4536 / VPI 7372) (Clostridium thermocellum): serS (A3DI04; by sequence model)
- Acholeplasma laidlawii (strain PG-8A): serS (A9NE72; by sequence model)
- Acidiphilium cryptum (strain JF-5): serS (A5FX43; by sequence model)
- Acidithiobacillus ferrooxidans (strain ATCC 23270 / DSM 14882 / CIP 104768 / NCIMB 8455) (Ferrobacillus ferrooxidans (strain ATCC 23270)): serS (B7J4C9; by sequence model)
- Acidithiobacillus ferrooxidans (strain ATCC 53993 / BNL-5-31) (Leptospirillum ferrooxidans (ATCC 53993)): serS (B5EMC5; by sequence model)
- Acidobacterium capsulatum (strain ATCC 51196 / DSM 11244 / BCRC 80197 / JCM 7670 / NBRC 15755 / NCIMB 13165 / 161): serS (C1F4G5; by sequence model)
- Acidothermus cellulolyticus (strain ATCC 43068 / DSM 8971 / 11B): serS (A0LWR6; by sequence model)
- Acidovorax ebreus (strain TPSY) (Diaphorobacter sp. (strain TPSY)): serS (B9MEG7; by sequence model)
- Acidovorax sp. (strain JS42): serS (A1WBD4; by sequence model)
- Acinetobacter baumannii (strain AB0057): serS (B7I6V5; by sequence model)
- Acinetobacter baumannii (strain AB307-0294): serS (B7GXI2; by sequence model)
- Acinetobacter baumannii (strain ACICU): serS (B2HXU5; by sequence model)
- Acinetobacter baylyi (strain ATCC 33305 / BD413 / ADP1): serS (Q6F8G5; by sequence model)
- Actinobacillus pleuropneumoniae serotype 3 (strain JL03): serS (B0BPF3; by sequence model)
- Actinobacillus pleuropneumoniae serotype 5b (strain L20): serS (A3N0M8; by sequence model)
- Actinobacillus pleuropneumoniae serotype 7 (strain AP76): serS (B3H1K7; by sequence model)
- Actinobacillus succinogenes (strain ATCC 55618 / DSM 22257 / CCUG 43843 / 130Z): serS (A6VNC3; by sequence model)
- Aeromonas hydrophila subsp. hydrophila (strain ATCC 7966 / DSM 30187 / BCRC 13018 / CCUG 14551 / JCM 1027 / KCTC 2358 / NCIMB 9240 / NCTC 8049): serS (A0KJE8; by sequence model)
- Aeromonas salmonicida (strain A449): serS (A4SNK6; by sequence model)
- Aeropyrum pernix (strain ATCC 700893 / DSM 11879 / JCM 9820 / NBRC 100138 / K1): serS (Q9YAG3; by sequence model)
- Afipia carboxidovorans (strain ATCC 49405 / DSM 1227 / KCTC 32145 / OM5) (Oligotropha carboxidovorans): serS (B6JFP3; by sequence model)
- Agrobacterium fabrum (strain C58 / ATCC 33970) (Agrobacterium tumefaciens (strain C58)): serS (Q8UEQ2; by sequence model)
- Akkermansia muciniphila (strain ATCC BAA-835 / DSM 22959 / JCM 33894 / BCRC 81048 / CCUG 64013 / CIP 107961 / Muc): serS (B2UPP6; by sequence model)
- Albidiferax ferrireducens (strain ATCC BAA-621 / DSM 15236 / T118) (Rhodoferax ferrireducens): serS (Q21TF1; by sequence model)
- Alcanivorax borkumensis (strain ATCC 700651 / DSM 11573 / NCIMB 13689 / SK2): serS (Q0VQ06; by sequence model)
- Aliarcobacter butzleri (strain RM4018) (Arcobacter butzleri): serS (A8ERP6; by sequence model)
- Aliivibrio fischeri (strain ATCC 700601 / ES114) (Vibrio fischeri): serS (Q5E6E3; by sequence model)
- Aliivibrio fischeri (strain MJ11) (Vibrio fischeri): serS (B5FCK7; by sequence model)
- Aliivibrio salmonicida (strain LFI1238) (Vibrio salmonicida (strain LFI1238)): serS (B6ENN5; by sequence model)
- Alkalilimnicola ehrlichii (strain ATCC BAA-1101 / DSM 17681 / MLHE-1): serS (Q0A7Z2; by sequence model)
- Alkaliphilus metalliredigens (strain QYMF): serS (A6TJ99; by sequence model)
- Alkaliphilus oremlandii (strain OhILAs) (Clostridium oremlandii (strain OhILAs)): serS (A8MEB3; by sequence model)
- Alteromonas mediterranea (strain DSM 17117 / CIP 110805 / LMG 28347 / Deep ecotype): serS (B4RZU0; by sequence model)
- Anaeromyxobacter dehalogenans (strain 2CP-C): serS (Q2IGB1; by sequence model)
- Anaeromyxobacter dehalogenans (strain ATCC BAA-258 / DSM 21875 / 2CP-1): serS (B8J8M9; by sequence model)
- Anaeromyxobacter sp. (strain K): serS (B4UFJ8; by sequence model)
- Anaplasma marginale (strain St. Maries): serS (Q5PAH7; by sequence model)
- Anaplasma phagocytophilum (strain HZ): serS (Q2GKS1; by sequence model)
- Aquifex aeolicus (strain VF5): serS (O66647; by sequence model)
- Arabidopsis thaliana (Mouse-ear cress): At5g27470 (Q39230; by similarity); OVA7 (Q8RWT8)
- Archaeoglobus fulgidus (strain ATCC 49558 / DSM 4304 / JCM 9628 / NBRC 100126 / VC-16): serS (O28244; by sequence model)
- Aromatoleum aromaticum (strain DSM 19018 / LMG 30748 / EbN1) (Azoarcus sp. (strain EbN1)): serS (Q5NXU8; by sequence model)
- Arthrobacter sp. (strain FB24): serS (A0JR71; by sequence model)
- Aster yellows witches'-broom phytoplasma (strain AYWB): serS (Q2NIJ4; by sequence model)
- Azoarcus olearius: serS (A1K581; by sequence model)
- Azorhizobium caulinodans (strain ATCC 43989 / DSM 5975 / JCM 20966 / LMG 6465 / NBRC 14845 / NCIMB 13405 / ORS 571): serS (A8I4J4; by sequence model)
- Azotobacter vinelandii (strain DJ / ATCC BAA-1303): serS (C1DKY8; by sequence model)
- Bacillus anthracis: serS (Q81W25; by sequence model)
- Bacillus anthracis (strain A0248): serS (C3P9G2; by sequence model)
- Bacillus anthracis (strain CDC 684 / NRRL 3495): serS (C3LIY9; by sequence model)
- Bacillus cereus (strain 03BB102): serS (C1ES19; by sequence model)
- Bacillus cereus (strain AH187): serS (B7HPS8; by sequence model)
- Bacillus cereus (strain AH820): serS (B7JJC8; by sequence model)
- Bacillus cereus (strain ATCC 10987 / NRS 248): serS (Q73FJ3; by sequence model)
- Bacillus cereus (strain ATCC 14579 / DSM 31 / CCUG 7414 / JCM 2152 / NBRC 15305 / NCIMB 9373 / NCTC 2599 / NRRL B-3711): serS (Q81JC4; by sequence model)
- Bacillus cereus (strain B4264): serS (B7HII5; by sequence model)
- Bacillus cereus (strain G9842): serS (B7IS31; by sequence model)
- Bacillus cereus (strain Q1): serS (B9IYI0; by sequence model)
- Bacillus cereus (strain ZK / E33L): serS (Q63HF6; by sequence model)
- Bacillus cytotoxicus (strain DSM 22905 / CIP 110041 / 391-98 / NVH 391-98): serS (A7GJT0; by sequence model)
- Bacillus licheniformis (strain ATCC 14580 / DSM 13 / JCM 2505 / CCUG 7422 / NBRC 12200 / NCIMB 9375 / NCTC 10341 / NRRL NRS-1264 / Gibson 46): serS (Q65PL0; by sequence model)
- Bacillus pumilus (strain SAFR-032): serS (A8FAD7; by sequence model)
- Bacillus subtilis (strain 168): serS (P37464; by sequence model)
- Bacillus thuringiensis (strain Al Hakam): serS (A0R891; by sequence model)
- Bacillus thuringiensis subsp. konkukian (strain 97-27): serS (Q6HPZ8; by sequence model)
- Bacillus velezensis (strain DSM 23117 / BGSC 10A6 / LMG 26770 / FZB42) (Bacillus amyloliquefaciens subsp. plantarum): serS (A7Z0D5; by sequence model)
- Bartonella bacilliformis (strain ATCC 35685 / KC583 / Herrer 020/F12,63): serS (A1US81; by sequence model)
- Bartonella henselae (strain ATCC 49882 / DSM 28221 / CCUG 30454 / Houston 1) (Rochalimaea henselae): serS (Q6G419; by sequence model)
- Bartonella quintana (strain Toulouse) (Rochalimaea quintana): serS (Q6G036; by sequence model)
- Bartonella tribocorum (strain DSM 28219 / CCUG 45778 / CIP 105476 / IBS 506): serS (A9IS21; by sequence model)
- Baumannia cicadellinicola subsp. Homalodisca coagulata: serS (Q1LTE8; by sequence model)
- Bdellovibrio bacteriovorus (strain ATCC 15356 / DSM 50701 / NCIMB 9529 / HD100): serS (Q6MRK1; by sequence model)
- Beijerinckia indica subsp. indica (strain ATCC 9039 / DSM 1715 / NCIMB 8712): serS (B2IJG1; by sequence model)
- Beutenbergia cavernae (strain ATCC BAA-8 / DSM 12333 / CCUG 43141 / JCM 11478 / NBRC 16432 / NCIMB 13614 / HKI 0122): serS (C5BWI5; by sequence model)
- Bifidobacterium adolescentis (strain ATCC 15703 / DSM 20083 / NCTC 11814 / E194a): serS (A1A0B7; by sequence model)
- Bifidobacterium animalis subsp. lactis (strain AD011): serS (B8DW52; by sequence model)
- Bifidobacterium longum (strain DJO10A): serS (B3DQG7; by sequence model)
- Bifidobacterium longum (strain NCC 2705): serS (Q8G3W7; by sequence model)
- Bifidobacterium longum subsp. infantis (strain ATCC 15697 / DSM 20088 / JCM 1222 / NCTC 11817 / S12): serS (B7GN83; by sequence model)
- Blochmanniella floridana: serS (Q7VR39; by sequence model)
- Blochmanniella pennsylvanica (strain BPEN): serS (Q492S4; by sequence model)
- Bordetella avium (strain 197N): serS (Q2KWF5; by sequence model)
- Bordetella bronchiseptica (strain ATCC BAA-588 / NCTC 13252 / RB50) (Alcaligenes bronchisepticus): serS (Q7WCM7; by sequence model)
- Bordetella parapertussis (strain 12822 / ATCC BAA-587 / NCTC 13253): serS (Q7W545; by sequence model)
- Bordetella pertussis (strain Tohama I / ATCC BAA-589 / NCTC 13251): serS (Q7VW08; by sequence model)
- Bordetella petrii (strain ATCC BAA-461 / DSM 12804 / CCUG 43448 / CIP 107267 / Se-1111R): serS (A9IGG4; by sequence model)
- Borrelia duttonii (strain Ly): serS (B5RL50; by sequence model)
- Borrelia garinii subsp. bavariensis (strain ATCC BAA-2496 / DSM 23469 / PBi) (Borreliella bavariensis): serS (Q662D8; by sequence model)
- Borrelia recurrentis (strain A1): serS (B5RR43; by sequence model)
- Borreliella afzelii (strain PKo) (Borrelia afzelii): serS (Q0SNT6; by sequence model)
- Borreliella burgdorferi (strain ATCC 35210 / DSM 4680 / CIP 102532 / B31) (Borrelia burgdorferi): serS (O51244; by sequence model)
- Borreliella burgdorferi (strain ZS7) (Borrelia burgdorferi): serS (B7J1F4; by sequence model)
- Brachyspira hyodysenteriae (strain ATCC 49526 / WA1): serS (C0R1U9; by sequence model)
- Bradyrhizobium diazoefficiens (strain JCM 10833 / BCRC 13528 / IAM 13628 / NBRC 14792 / USDA 110): serS (Q89L00; by sequence model)
- Bradyrhizobium sp. (strain BTAi1 / ATCC BAA-1182): serS (A5EJV9; by sequence model)
- Bradyrhizobium sp. (strain ORS 278): serS (A4YV70; by sequence model)
- Brevibacillus brevis (strain 47 / JCM 6285 / NBRC 100599): serS (C0ZH54; by sequence model)
- Brucella abortus (strain 2308): serS (Q2YNM6; by sequence model)
- Brucella abortus (strain S19): serS (B2S5B8; by sequence model)
- Brucella abortus biovar 1 (strain 9-941): serS (Q57DM2; by sequence model)
- Brucella canis (strain ATCC 23365 / NCTC 10854 / RM-666): serS (A9MAQ8; by sequence model)
- Brucella melitensis biotype 1 (strain ATCC 23456 / CCUG 17765 / NCTC 10094 / 16M): serS (Q8YGS6; by sequence model)
- Brucella melitensis biotype 2 (strain ATCC 23457): serS (C0RIL8; by sequence model)
- Brucella suis (strain ATCC 23445 / NCTC 10510): serS (B0CLL0; by sequence model)
- Brucella suis biovar 1 (strain 1330): serS (Q8G139; by sequence model)
- Buchnera aphidicola subsp. Acyrthosiphon pisum (strain 5A): serS (B8D9A3; by sequence model)
- Buchnera aphidicola subsp. Acyrthosiphon pisum (strain APS) (Acyrthosiphon pisum symbiotic bacterium): serS (P57398; by sequence model)
- Buchnera aphidicola subsp. Acyrthosiphon pisum (strain Tuc7): serS (B8D7K5; by sequence model)
- Buchnera aphidicola subsp. Baizongia pistaciae (strain Bp): serS (P59553; by sequence model)
- Buchnera aphidicola subsp. Schizaphis graminum (strain Sg): serS (P81434; by sequence model)
- Burkholderia ambifaria (strain ATCC BAA-244 / DSM 16087 / CCUG 44356 / LMG 19182 / AMMD) (Burkholderia cepacia (strain AMMD)): serS (Q0BHH5; by sequence model)
- Burkholderia ambifaria (strain MC40-6): serS (B1YUL5; by sequence model)
- Burkholderia cenocepacia (strain ATCC BAA-245 / DSM 16553 / LMG 16656 / NCTC 13227 / J2315 / CF5610) (Burkholderia cepacia (strain J2315)): serS (B4EBR4; by sequence model)
- Burkholderia cenocepacia (strain HI2424): serS (A0K5F5; by sequence model)
- Burkholderia cepacia (Pseudomonas cepacia): serS (Q9AEN2; by sequence model)
- Burkholderia lata (strain ATCC 17760 / DSM 23089 / LMG 22485 / NCIMB 9086 / R18194 / 383): serS (Q39IN7; by sequence model)
- Burkholderia mallei (strain ATCC 23344): serS (Q62HY1; by sequence model)
- Burkholderia mallei (strain NCTC 10229): serS (A2S9G4; by sequence model)
- Burkholderia mallei (strain NCTC 10247): serS (A3MMN2; by sequence model)
- Burkholderia mallei (strain SAVP1): serS (A1V1N6; by sequence model)
- Burkholderia multivorans (strain ATCC 17616 / 249): serS (A9AES3; by sequence model)
- Burkholderia orbicola (strain MC0-3): serS (B1JX98; by sequence model)
- Burkholderia pseudomallei (strain 1106a): serS (A3NY56; by sequence model)
- Burkholderia pseudomallei (strain 1710b): serS (Q3JPQ8; by sequence model)
- Burkholderia pseudomallei (strain 668): serS (A3NCC8; by sequence model)
- Burkholderia pseudomallei (strain K96243): serS (Q63RS1; by sequence model)
- Burkholderia thailandensis (strain ATCC 700388 / DSM 13276 / CCUG 48851 / CIP 106301 / E264): serS (Q2SY90; by sequence model)
- Burkholderia vietnamiensis (strain G4 / LMG 22486) (Burkholderia cepacia (strain R1808)): serS (A4JCA3; by sequence model)
- Caenorhabditis elegans: sars-1 (Q18678)
- Caldanaerobacter subterraneus subsp. tengcongensis (strain DSM 15242 / JCM 11007 / NBRC 100824 / MB4) (Thermoanaerobacter tengcongensis): serS (Q8RDJ5; by sequence model)
- Caldicellulosiruptor bescii (strain ATCC BAA-1888 / DSM 6725 / KCTC 15123 / Z-1320) (Anaerocellum thermophilum): serS (B9MQM8; by sequence model)
- Caldicellulosiruptor saccharolyticus (strain ATCC 43494 / DSM 8903 / Tp8T 6331): serS (A4XJH1; by sequence model)
- Campylobacter concisus (strain 13826): serS (A7ZBR7; by sequence model)
- Campylobacter curvus (strain 525.92): serS (A7GWY9; by sequence model)
- Campylobacter fetus subsp. fetus (strain 82-40): serS (A0RQK5; by sequence model)
- Campylobacter hominis (strain ATCC BAA-381 / DSM 21671 / CCUG 45161 / LMG 19568 / NCTC 13146 / CH001A): serS (A7HZX6; by sequence model)
- Campylobacter jejuni (strain RM1221): serS (Q5HW78; by sequence model)
- Campylobacter jejuni subsp. doylei (strain ATCC BAA-1458 / RM4099 / 269.97): serS (A7H4Y8; by sequence model)
- Campylobacter jejuni subsp. jejuni serotype O:2 (strain ATCC 700819 / NCTC 11168): serS (Q9PIB3; by sequence model)
- Campylobacter jejuni subsp. jejuni serotype O:23/36 (strain 81-176): serS (A1VYA9; by sequence model)
- Campylobacter jejuni subsp. jejuni serotype O:6 (strain 81116 / NCTC 11828): serS (A8FKH6; by sequence model)
- Campylobacter lari (strain RM2100 / D67 / ATCC BAA-1060): serS (B9KFN2; by sequence model)
- Candida albicans (strain SC5314 / ATCC MYA-2876) (Yeast): SES1 (Q9HGT6; by similarity)
- Carboxydothermus hydrogenoformans (strain ATCC BAA-161 / DSM 6008 / Z-2901): serS (Q3A8Q5; by sequence model)
- Caulobacter sp. (strain K31): serS (B0T1Q3; by sequence model)
- Caulobacter vibrioides (strain ATCC 19089 / CIP 103742 / CB 15) (Caulobacter crescentus): serS (Q9A6T4; by sequence model)
- Caulobacter vibrioides (strain NA1000 / CB15N) (Caulobacter crescentus): serS (B8GX53; by sequence model)
- Cellvibrio japonicus (strain Ueda107) (Pseudomonas fluorescens subsp. cellulosa): serS (B3PL38; by sequence model)
- Cenarchaeum symbiosum (strain A): serS (A0RTS8; by sequence model)
- Chelativorans sp. (strain BNC1): serS (Q11HC8; by sequence model)
- Chlamydia abortus (strain DSM 27085 / S26/3) (Chlamydophila abortus): serS (Q5L4Z0; by sequence model)
- Chlamydia caviae (strain ATCC VR-813 / DSM 19441 / 03DC25 / GPIC) (Chlamydophila caviae): serS (Q821P2; by sequence model)
- Chlamydia felis (strain Fe/C-56) (Chlamydophila felis): serS (Q255Z9; by sequence model)
- Chlamydia muridarum (strain MoPn / Nigg): serS (Q9PLJ7; by sequence model)
- Chlamydia pneumoniae (Chlamydophila pneumoniae): serS (Q9Z736; by sequence model)
- Chlamydia trachomatis serovar A (strain ATCC VR-571B / DSM 19440 / HAR-13): serS (Q3KKW5; by sequence model)
- Chlamydia trachomatis serovar D (strain ATCC VR-885 / DSM 19411 / UW-3/Cx): serS (O84734; by sequence model)
- Chlamydia trachomatis serovar L2 (strain ATCC VR-902B / DSM 19102 / 434/Bu): serS (B0B8V5; by sequence model)
- Chlamydia trachomatis serovar L2b (strain UCH-1/proctitis): serS (B0BAI4; by sequence model)
- Chlorobaculum parvum (strain DSM 263 / NCIMB 8327) (Chlorobium vibrioforme subsp. thiosulfatophilum): serS (B3QM90; by sequence model)
- Chlorobaculum tepidum (strain ATCC 49652 / DSM 12025 / NBRC 103806 / TLS) (Chlorobium tepidum): serS (Q8KES6; by sequence model)
- Chlorobium chlorochromatii (strain CaD3): serS (Q3ASQ9; by sequence model)
- Chlorobium limicola (strain DSM 245 / NBRC 103803 / 6330): serS (B3EF00; by sequence model)
- Chlorobium luteolum (strain DSM 273 / BCRC 81028 / 2530) (Pelodictyon luteolum): serS (Q3B5A4; by sequence model)
- Chlorobium phaeobacteroides (strain BS1): serS (B3ENZ9; by sequence model)
- Chlorobium phaeobacteroides (strain DSM 266 / SMG 266 / 2430): serS (A1BHA5; by sequence model)
- Chlorobium phaeovibrioides (strain DSM 265 / 1930) (Prosthecochloris vibrioformis (strain DSM 265)): serS (A4SFD5; by sequence model)
- Chloroflexus aggregans (strain MD-66 / DSM 9485): serS (B8G8S1; by sequence model)
- Chloroflexus aurantiacus (strain ATCC 29364 / DSM 637 / Y-400-fl): serS (B9LIV1; by sequence model)
- Chloroflexus aurantiacus (strain ATCC 29366 / DSM 635 / J-10-fl): serS (A9WE34; by sequence model)
- Chloroherpeton thalassium (strain ATCC 35110 / GB-78): serS (B3QV79; by sequence model)
- Chromobacterium violaceum (strain ATCC 12472 / DSM 30191 / JCM 1249 / CCUG 213 / NBRC 12614 / NCIMB 9131 / NCTC 9757 / MK): serS (Q7NY99; by sequence model)
- Chromohalobacter israelensis (strain ATCC BAA-138 / DSM 3043 / CIP 106854 / NCIMB 13768 / 1H11) (Chromohalobacter salexigens): serS (Q1QV43; by sequence model)
- Citrifermentans bemidjiense (strain ATCC BAA-1014 / DSM 16622 / JCM 12645 / Bem) (Geobacter bemidjiensis): serS (B5E8F6; by sequence model)
- Citrobacter koseri (strain ATCC BAA-895 / CDC 4225-83 / SGSC4696): serS (A8AII9; by sequence model)
- Clavibacter michiganensis subsp. michiganensis (strain NCPPB 382): serS (A5CNA2; by sequence model)
- Clavibacter sepedonicus (Clavibacter michiganensis subsp. sepedonicus): serS (B0RCF1; by sequence model)
- Clostridium acetobutylicum (strain ATCC 824 / DSM 792 / JCM 1419 / IAM 19013 / LMG 5710 / NBRC 13948 / NRRL B-527 / VKM B-1787 / 2291 / W): serS1 (Q97N17; by sequence model); serS2 (Q97N21; by sequence model)
- Clostridium botulinum (strain 657 / Type Ba4): serS (C3KXS1; by sequence model)
- Clostridium botulinum (strain ATCC 19397 / Type A): serS (A7FQ53; by sequence model)
- Clostridium botulinum (strain Alaska E43 / Type E3): serS (B2UX54; by sequence model)
- Clostridium botulinum (strain Eklund 17B / Type B): serS (B2THC5; by sequence model)
- Clostridium botulinum (strain Hall / ATCC 3502 / NCTC 13319 / Type A): serS (A5HXR1; by sequence model)
- Clostridium botulinum (strain Kyoto / Type A2): serS (C1FPI7; by sequence model)
- Clostridium botulinum (strain Langeland / NCTC 10281 / Type F): serS (A7G9C5; by sequence model)
- Clostridium botulinum (strain Loch Maree / Type A3): serS (B1L1M0; by sequence model)
- Clostridium botulinum (strain Okra / Type B1): serS (B1IDV4; by sequence model)
- Clostridium kluyveri (strain ATCC 8527 / DSM 555 / NBRC 12016 / NCIMB 10680 / K1): serS (A5N469; by sequence model)
- Clostridium kluyveri (strain NBRC 12016): serS (B9DXT9; by sequence model)
- Clostridium novyi (strain NT): serS (A0Q3T2; by sequence model)
- Clostridium perfringens (strain 13 / Type A): serS (Q8XPE9; by sequence model)
- Clostridium perfringens (strain ATCC 13124 / DSM 756 / JCM 1290 / NCIMB 6125 / NCTC 8237 / Type A): serS (Q0TV53; by sequence model)
- Clostridium perfringens (strain SM101 / Type A): serS (Q0SWW9; by sequence model)
- Clostridium tetani (strain Massachusetts / E88): serS (Q899T6; by sequence model)
- Colwellia psychrerythraea (strain 34H / ATCC BAA-681) (Vibrio psychroerythus): serS (Q480Q2; by sequence model)
- Coprothermobacter proteolyticus (strain ATCC 35245 / DSM 5265 / OCM 4 / BT): serS (B5Y8D8; by sequence model)
- Corynebacterium diphtheriae (strain ATCC 700971 / NCTC 13129 / Biotype gravis): serS (Q6NEN2; by sequence model)
- Corynebacterium efficiens (strain DSM 44549 / YS-314 / AJ 12310 / JCM 11189 / NBRC 100395): serS (Q8FLY5; by sequence model)
- Corynebacterium glutamicum (strain ATCC 13032 / DSM 20300 / JCM 1318 / BCRC 11384 / CCUG 27702 / LMG 3730 / NBRC 12168 / NCIMB 10025 / NRRL B-2784 / 534): serS (Q8NLP6; by sequence model)
- Corynebacterium kroppenstedtii (strain DSM 44385 / JCM 11950 / CIP 105744 / CCUG 35717): serS (C4LGQ1; by sequence model)
- Coxiella burnetii (strain CbuG_Q212) (Coxiella burnetii (strain Q212)): serS (B6IZT4; by sequence model)
- Coxiella burnetii (strain CbuK_Q154) (Coxiella burnetii (strain Q154)): serS (B6J7K7; by sequence model)
- Coxiella burnetii (strain Dugway 5J108-111): serS (A9KFP4; by sequence model)
- Coxiella burnetii (strain RSA 331 / Henzerling II): serS (A9NDR1; by sequence model)
- Coxiella burnetii (strain RSA 493 / Nine Mile phase I): serS (P39919; by sequence model)
- Cricetulus griseus (Chinese hamster) (Cricetulus barabensis griseus): SARS1 (P26636; by similarity)
- Cronobacter sakazakii (strain ATCC BAA-894) (Enterobacter sakazakii): serS (A7MER7; by sequence model)
- Cupriavidus metallidurans (strain ATCC 43123 / DSM 2839 / NBRC 102507 / CH34) (Ralstonia metallidurans): serS (Q1LQJ5; by sequence model)
- Cupriavidus necator (strain ATCC 17699 / DSM 428 / KCTC 22496 / NCIMB 10442 / H16 / Stanier 337) (Ralstonia eutropha): serS (Q0KDK9; by sequence model)
- Cupriavidus taiwanensis (strain DSM 17343 / BCRC 17206 / CCUG 44338 / CIP 107171 / LMG 19424 / R1) (Ralstonia taiwanensis (strain LMG 19424)): serS (B3R376; by sequence model)
- Cutibacterium acnes (strain DSM 16379 / KPA171202) (Propionibacterium acnes): serS (Q6A5P0; by sequence model)
- Cyanothece sp. (strain PCC 7425 / ATCC 29141): serS (B8HL86; by sequence model)
- Dechloromonas aromatica (strain RCB): serS (Q47GH9; by sequence model)
- Dehalococcoides mccartyi (strain ATCC BAA-2100 / JCM 16839 / KCTC 5957 / BAV1): serS (A5FRN4; by sequence model)
- Dehalococcoides mccartyi (strain ATCC BAA-2266 / KCTC 15142 / 195) (Dehalococcoides ethenogenes (strain 195)): serS (Q3Z8Y0; by sequence model)
- Dehalococcoides mccartyi (strain CBDB1): serS (Q3ZWY0; by sequence model)
- Deinococcus geothermalis (strain DSM 11300 / CIP 105573 / AG-3a): serS (Q1IZU9; by sequence model)
- Deinococcus radiodurans (strain ATCC 13939 / DSM 20539 / JCM 16871 / CCUG 27074 / LMG 4051 / NBRC 15346 / NCIMB 9279 / VKM B-1422 / R1): serS (Q9RUV5; by sequence model)
- Delftia acidovorans (strain DSM 14801 / SPH-1): serS (A9BYK5; by sequence model)
- Desulfatibacillum aliphaticivorans: serS (B8FNA6; by sequence model)
- Desulfitobacterium hafniense (strain DSM 10664 / DCB-2): serS (B8FXX3; by sequence model)
- Desulfitobacterium hafniense (strain Y51): serS (Q252J5; by sequence model)
- Desulforamulus reducens (strain ATCC BAA-1160 / DSM 100696 / MI-1) (Desulfotomaculum reducens): serS (A4J0G4; by sequence model)
- Desulforapulum autotrophicum (strain ATCC 43914 / DSM 3382 / VKM B-1955 / HRM2) (Desulfobacterium autotrophicum): serS (C0QLD3; by sequence model)
- Desulforudis audaxviator (strain MP104C): serS (B1I161; by sequence model)
- Desulfosudis oleivorans (strain DSM 6200 / JCM 39069 / Hxd3) (Desulfococcus oleovorans): serS (A8ZXS1; by sequence model)
- Desulfotalea psychrophila (strain LSv54 / DSM 12343): serS (Q6AMD2; by sequence model)
- Desulfovibrio desulfuricans (strain ATCC 27774 / DSM 6949 / MB): serS (B8J4S2; by sequence model)
- Desulfurococcus amylolyticus (strain DSM 18924 / JCM 16383 / VKM B-2413 / 1221n) (Desulfurococcus kamchatkensis): serS (B8D3V1; by sequence model)
- Dichelobacter nodosus (strain VCS1703A): serS (A5EXS3; by sequence model)
- Dictyoglomus thermophilum (strain ATCC 35947 / DSM 3960 / H-6-12): serS (B5YEY8; by sequence model)
- Dictyoglomus turgidum (strain DSM 6724 / Z-1310): serS (B8E0R9; by sequence model)
- Dictyostelium discoideum (Social amoeba): serS (Q7KWQ2)
- Ectopseudomonas mendocina (strain ymp) (Pseudomonas mendocina): serS (A4XUX4; by sequence model)
- Edwardsiella ictaluri (strain 93-146): serS (C5BE90; by sequence model)
- Ehrlichia canis (strain Jake): serS (Q3YS14; by sequence model)
- Ehrlichia ruminantium (strain Gardel): serS (Q5FGY8; by sequence model)
- Ehrlichia ruminantium (strain Welgevonden): serS (Q5HB76; by sequence model)
- Elusimicrobium minutum (strain Pei191): serS (B2KEV5; by sequence model)
- Encephalitozoon cuniculi (strain GB-M1) (Microsporidian parasite): ECU04_0750 (Q8SS48)
- Endomicrobium trichonymphae: serS (B1GZ25; by sequence model)
- Enterobacter sp. (strain 638): serS (A4W8R7; by sequence model)
- Enterococcus faecalis (strain ATCC 700802 / V583): serS2 (Q82YY9; by sequence model); serS1 (Q839Q8; by sequence model)
- Erwinia tasmaniensis (strain DSM 17950 / CFBP 7177 / CIP 109463 / NCPPB 4357 / Et1/99): serS (B2VC55; by sequence model)
- Erythrobacter litoralis (strain HTCC2594): serS (Q2NDM7; by sequence model)
- Escherichia coli (strain 55989 / EAEC): serS (B7LD85; by sequence model)
- Escherichia coli (strain ATCC 8739 / DSM 1576 / NBRC 3972 / NCIMB 8545 / WDCM 00012 / Crooks): serS (B1IWN0; by sequence model)
- Escherichia coli (strain K12 / DH10B): serS (B1X833; by sequence model)
- Escherichia coli (strain K12 / MC4100 / BW2952): serS (C4ZQ19; by sequence model)
- Escherichia coli (strain K12): serS (P0A8L1)
- Escherichia coli (strain SE11): serS (B6I8W4; by sequence model)
- Escherichia coli (strain SMS-3-5 / SECEC): serS (B1LJX0; by sequence model)
- Escherichia coli (strain UTI89 / UPEC): serS (Q1RE21; by sequence model)
- Escherichia coli O127:H6 (strain E2348/69 / EPEC): serS (B7UMY4; by sequence model)
- Escherichia coli O139:H28 (strain E24377A / ETEC): serS (A7ZJW2; by sequence model)
- Escherichia coli O157:H7: serS (P0A8L3; by sequence model)
- Escherichia coli O157:H7 (strain EC4115 / EHEC): serS (B5YT28; by sequence model)
- Escherichia coli O17:K52:H18 (strain UMN026 / ExPEC): serS (B7NAP4; by sequence model)
- Escherichia coli O1:K1 / APEC: serS (A1A9D6; by sequence model)
- Escherichia coli O45:K1 (strain S88 / ExPEC): serS (B7MHK5; by sequence model)
- Escherichia coli O6:H1 (strain CFT073 / ATCC 700928 / UPEC): serS (P0A8L2; by sequence model)

Enzyme classification: EC 6.1.1.11, serine--tRNA ligase
Gene Ontology function: GO:0004828 serine-tRNA ligase activity
Cross-references: EcoCyc SERINE--TRNA-LIGASE-RXN; MetaCyc SERINE--TRNA-LIGASE-RXN; KEGG R03662
Rhea entry RHEA:12292. (part 1 of 3)
